Transcription factor: IKZF1 (IKAROS family zinc finger 1)
Species: Homo sapiens
Database: TRRUST v2
Content: regulatory links found by sentence-based text mining and checked by hand

Activated targets (1):
- FGFR4 (fibroblast growth factor receptor 4): PMID 11981041
